Compound: Usaramine
KEGG compound C10413
Also called: Mucronatine

Properties:
- Formula: C18H25NO6
- Exact mass: 351.1682
- Mol weight: 351.39

Classification:
- Phytochemical compounds > Alkaloids > Alkaloids derived from ornithine > Pyrrolizidine alkaloids

Cross-references:
- CAS: 15503-87-4
- PubChem: 12599
- KNApSAcK: C00002127
- NIKKAJI: J54.317I
